IYD
Organism: Homo sapiens

Complexes listed under this subunit:
IYD x2 [PDB; PDB:4ttb, PDB:5yak, PDB:4ttc]